Ortholog: glutaredoxin-dependent peroxiredoxin
KEGG ortholog K24130
EC: 1.11.1.25

[Functional classification]
KEGG Orthology (KO) > Not Included in Pathway or Brite > Unclassified: metabolism > Enzymes with EC numbers
Enzymes > 1. Oxidoreductases > 1.11  Acting on a peroxide as acceptor > 1.11.1  Peroxidases > 1.11.1.25  glutaredoxin-dependent peroxiredoxin

[Cross-references]
COG: COG1225 COG0778

[References]
Couturier J et al. In the absence of thioredoxins, what are the reductants for peroxiredoxins in Thermotoga maritima? Antioxid Redox Signal 18:1613-22 (2013) PMID:22866991
